DNA repair endonuclease XPF (ERCC4, UniProt Q92889)

Organism: Homo sapiens
EC: 3.1.-.-

Function
Structure-specific DNA repair endonuclease responsible for the 5-prime incision during DNA repair. Involved in homologous recombination that assists in removing interstrand cross-link